A drug

## Properties
- Formula: C20H21F3N8O3S. HCl
- Exact mass: 546.1176
- Mol weight: 546.95

## Efficacy
- Antineoplastic, Focal adhesion kinase inhibitor

## Targets
- PTK2B

## Class
- Antineoplastic
- DG01918  Tyrosine kinase inhibitor

Name of this drug: Defactinib hydrochloride (USAN)
KEGG drug D10619

## Classification
- Drug groups > Antineoplastic > DG01918  Tyrosine kinase inhibitor > DG01827  Defactinib
- Target-based classification of drugs > Protein kinases > Non-receptor tyrosine kinases > FAK family > PTK2B

## Comment
- Chemical structure group: DG01827
- Product (mixture): D13120<US>

## Cross-references
- CAS: 1073160-26-5
- PubChem: 254741580
